# CSN3
Organism: Homo sapiens
Identifier: P07498
Protein name: Kappa-casein

Regulation collected from pathway and interaction resources:
- CSNK2A2 (Casein kinase II subunit alpha') acts on CSN3 [HPRD, PhosphoPoint, SPIKE; PMID 11827172, 16189514]

Intercellular roles and location: ecm, extracellular, intracellular, secreted